Alternate Carbon Metabolism in an organism that the file does not name
Subsystem of OptFlux repository model iBP722, a genome-scale metabolic model of an organism that the file does not name. It holds 57 reactions and 66 genes.
The model file names no subsystems; reactions are grouped by the subsystem or pathway that their identifiers have in BiGG, VMH, KEGG or MetaCyc, so a group may be only a fragment of its pathway.

- L-Arabinose <-> L-Ribulose in the cytosol. L-Arabinose aldose-ketose-isomerase (EC 5.3.1.4), encoded by Asuc_0494.
- L-Ribulose + ATP <-> ADP + L-Ribulose 5-phosphate in the cytosol. ATP:L-ribulose 5-phosphotransferase (EC 2.7.1.16), encoded by Asuc_0493.
- L-Ribulose 5-phosphate <-> L-Xylulose 5-phosphate in the cytosol. L-ribulose-5-phosphate 3-epimerase (EC 5.1.3.22), encoded by Asuc_0235.
- ATP + L-Xylulose <-> ADP + L-Xylulose 5-phosphate in the cytosol. ATP:L-xylulose 5-phosphotransferase (EC 2.7.1.53), encoded by Asuc_0084 or Asuc_0274.
- L-Ribulose 5-phosphate <-> D-Xylulose 5-phosphate in the cytosol. L-ribulose-5-phosphate 4-epimerase (EC 5.1.3.4), encoded by Asuc_0234.
- Sorbitol 6-phosphate + NAD+ <-> NADH + D-Fructose 6-phosphate + H+ in the cytosol. D-sorbitol-6-phosphate:NAD 2-oxidoreductase (EC 1.1.1.140), encoded by Asuc_0437.
- D-Mannitol 1-phosphate + NAD+ <-> NADH + D-Fructose 6-phosphate + H+ in the cytosol. D-Mannitol-1-phosphate:NAD+ 5-oxidoreductase (EC 1.1.1.17), encoded by Asuc_0456 or Asuc_0371.
- D-Mannose 6-phosphate <-> D-Fructose 6-phosphate in the cytosol. D-mannose-6-phosphate aldose-ketose-isomerase (EC 5.3.1.8), encoded by Asuc_0934.
- D-Fructose 1-phosphate + ATP -> ADP + D-Fructose 1,6-bisphosphate in the cytosol. ATP:D-fructose-1-phosphate 6-phosphotransferase (EC 2.7.1.56), encoded by Asuc_0086.
- (2S,3R)-3-Hydroxybutane-1,2,3-tricarboxylate <-> H2O + (Z)-But-2-ene-1,2,3-tricarboxylate in the cytosol. (2S,3R)-3-Hydroxybutane-1,2,3-tricarboxylate hydro-lyase (EC 4.2.1.99), encoded by Asuc_0185.
- D-Allose 6-phosphate <-> D-Allulose 6-phosphate in the cytosol. D-allose-6-phosphate aldose-ketose-isomerase (EC 5.3.1.6), encoded by ((Asuc_1597 or Asuc_1580) or Asuc_1870) or Asuc_1473.
- H2O + Lactose <-> D-Glucose + D-Galactose in the cytosol. Lactose galactohydrolase (EC 3.2.1.23), encoded by Asuc_1398.
- ATP + D-Galactose -> alpha-D-Galactose 1-phosphate + ADP in the cytosol. ATP:D-galactose 1-phosphotransferase (EC 2.7.1.6), encoded by Asuc_1900.
- alpha-D-Galactose 1-phosphate + UDP-glucose <-> UDP-alpha-D-galactose + D-Glucose 1-phosphate in the cytosol. UDP-glucose:alpha-D-galactose-1-phosphate uridylyltransferase (EC 2.7.7.12), encoded by Asuc_1899.
- D-Glucose 1-phosphate <-> D-Glucose 6-phosphate in the cytosol. alpha-D-glucose 1,6-phosphomutase (EC 5.4.2.5), encoded by Asuc_1422.
- H2O + Sucrose 6-phosphate <-> D-Glucose 6-phosphate + D-Fructose in the cytosol. Sucrose 6-phosphate fructohydrolase (EC 3.2.1.26), encoded by Asuc_1829.
- ATP + D-Fructose -> ADP + D-Fructose 6-phosphate in the cytosol. ATP:D-fructose 6-phosphotransferase (EC 2.7.1.4), encoded by Asuc_1828.
- H2O + Sucrose <-> D-Glucose + D-Fructose in the cytosol. sucrose glucohydrolase (EC 3.2.1.20), encoded by Asuc_0149.
- UDP-glucose <-> UDP-alpha-D-galactose in the cytosol. UDP-glucose 4-epimerase (EC 5.1.3.2), encoded by Asuc_1817.
- D-Altronate + NAD+ <-> NADH + D-Tagaturonate + H+ in the cytosol. D-Altronate:NAD+ 3-oxidoreductase (EC 1.1.1.58), encoded by Asuc_0155.
- D-Galacturonate <-> D-Tagaturonate in the cytosol. D-Galacturonate aldose-ketose-isomerase (EC 5.3.1.12), encoded by Asuc_0145.
- D-Arabinose 5-phosphate <-> D-Ribulose 5-phosphate in the cytosol. D-arabinose-5-phosphate aldose-ketose-isomerase (EC 5.3.1.13), encoded by Asuc_1671.
- D-Mannose 6-phosphate <-> D-Mannose 1-phosphate in the cytosol. D-mannose 6-phosphate 1,6-phosphomutase (EC 5.4.2.8), encoded by Asuc_0050.
- L-Idonate + NADP+ -> 5-Dehydro-D-gluconate + NADPH + H+ in the cytosol. L-idonate:NADP oxidoreductase (EC 1.1.1.264), encoded by Asuc_1155.
- 5-Dehydro-D-gluconate + NADPH + H+ -> D-Gluconic acid + NADP+ in the cytosol. D-Gluconate:NADP+ 5-oxidoreductase (EC 1.1.1.69), encoded by Asuc_1156.
- D-Gluconic acid + ATP -> ADP + 6-Phospho-D-gluconate in the cytosol. ATP:D-Gluconate 6-phosphotransferase (EC 2.7.1.12), encoded by Asuc_1154.
- Arbutin 6-phosphate + H2O <-> beta-D-Glucose 6-phosphate + Hydroquinone in the cytosol. Arbutin 6-phosphate glucohydrolase (EC 3.2.1.86), encoded by Asuc_0973.
- L-Fuculose 1-phosphate <-> Glycerone phosphate + (S)-Lactaldehyde in the cytosol. L-Fuculose-1-phosphate lactaldehyde-lyase (EC 4.1.2.17), encoded by Asuc_0121.
- NADPH + Glycerone phosphate + H+ -> sn-Glycerol 3-phosphate + NADP+ in the cytosol. sn-Glycerol-3-phosphate:NADP+ 2-oxidoreductase (EC 1.1.1.94), encoded by Asuc_0385.
- D-Xylose <-> D-Xylulose in the cytosol. D-xylose aldose-ketose-isomerase (EC 5.3.1.5), encoded by Asuc_0500.
- D-Xylulose + ATP -> D-Xylulose 5-phosphate + ADP in the cytosol. ATP:D-xylulose 5-phosphotransferase (EC 2.7.1.17), encoded by Asuc_0501 or Asuc_0129.
- D-Altronate -> 2-Dehydro-3-deoxy-D-gluconate + H2O in the cytosol. D-altronate hydro-lyase (2-dehydro-3-deoxy-D-gluconate-forming) (EC 4.2.1.7), encoded by Asuc_0154.
- 2-Dehydro-3-deoxy-D-gluconate + ATP -> ADP + 2-Dehydro-3-deoxy-6-phospho-D-gluconate in the cytosol. ATP:2-dehydro-3-deoxy-D-gluconate 6-phosphotransferase (EC 2.7.1.45), encoded by ((Asuc_1167 or Asuc_1472) or Asuc_0373) or Asuc_0153.
- D-Galactarate -> H2O + 5-Dehydro-4-deoxy-D-glucarate in the cytosol. galactarate hydro-lyase (5-dehydro-4-deoxy-D-glucarate-forming) (EC 4.2.1.42), encoded by Asuc_1855.
- L-Idonate + NAD+ -> NADH + 5-Dehydro-D-gluconate + H+ in the cytosol. L-Idonate:NAD oxidoreductase (EC 1.1.1.264), encoded by Asuc_1155.
- 2-Deoxy-D-ribose 1-phosphate <-> 2-Deoxy-D-ribose 5-phosphate in the cytosol. 2-deoxy-D-ribose 1-phosphate 1,5-phosphomutase (EC 5.4.2.7), encoded by Asuc_0625.
- 2-Deoxy-D-ribose 5-phosphate <-> D-Glyceraldehyde 3-phosphate + Acetaldehyde in the cytosol. 2-deoxy-D-ribose-5-phosphate acetaldehyde-lyase (D-glyceraldehyde-3-phosphate-forming) (EC 4.1.2.4), encoded by Asuc_2015.
- H2O + NAD+ + Acetaldehyde -> NADH + Acetate + H+ in the cytosol. Acetaldehyde:NAD+ oxidoreductase (EC 1.2.1.3), encoded by Asuc_1065.
- D-Ribose + ATP -> alpha-D-Ribose 5-phosphate + ADP in the cytosol. ATP:D-ribose 5-phosphotransferase (EC 2.7.1.15), encoded by Asuc_0198.
- alpha-D-Ribose 1-phosphate <-> alpha-D-Ribose 5-phosphate in the cytosol. D-Ribose 1,5-phosphomutase (EC 5.4.2.7), encoded by Asuc_0625.
- Glycerone + Phosphoenolpyruvate -> Glycerone phosphate + Pyruvate in the cytosol. Phosphoenolpyruvate:glycerone phosphotransferase (EC 2.7.1.121), encoded by (Asuc_1439 or Asuc_1441) or Asuc_1440.
- 2-Phosphoglycolate + H2O -> Glycolate + Orthophosphate in the cytosol. 2-Phosphoglycolate phosphohydrolase (EC 3.1.3.18), encoded by Asuc_0219.
- NADH + (4R,5S)-4,5,6-Trihydroxy-2,3-dioxohexanoate + H+ -> 3-Dehydro-L-gulonate + NAD+ in the cytosol. 3-Dehydro-L-gulonate:NAD+ 2-oxidoreductase (EC 1.1.1.130), encoded by Asuc_0268.
- ATP + 3-Dehydro-L-gulonate -> ADP + 3-Dehydro-L-gulonate 6-phosphate in the cytosol. ATP:3-dehydro-L-gulonate 6-phosphotransferase (EC 2.7.1.53), encoded by Asuc_0084 or Asuc_0274.
- L-Ascorbate 6-phosphate + H2O <-> 3-Dehydro-L-gulonate 6-phosphate in the cytosol. L-Ascorbate 6-phosphate + H2O <=> 3-Dehydro-L-gulonate 6-phosphate (EC 3.1.1, 3.1.1.-), encoded by Asuc_0237.
- 3-Dehydro-L-gulonate 6-phosphate + H+ -> CO2 + L-Xylulose 5-phosphate in the cytosol. 3-dehydro-L-gulonate-6-phosphate carboxy-lyase (EC 4.1.1.85), encoded by Asuc_0240.
- Hydroxypyruvate <-> 2-Hydroxy-3-oxopropanoate in the cytosol. hydroxypyruvate aldose-ketose-isomerase (EC 5.3.1.22), encoded by Asuc_0120.
- NADH + 2-Hydroxy-3-oxopropanoate + H+ -> D-Glycerate + NAD+ in the cytosol. (R)-Glycerate:NAD+ oxidoreductase (EC 1.1.1.60), encoded by Asuc_1858.
- D-Glucuronate <-> D-Fructuronate in the cytosol. D-glucuronate aldose-ketose-isomerase (EC 5.3.1.12), encoded by Asuc_0145.
- ATP + Glycerol -> sn-Glycerol 3-phosphate + ADP in the cytosol. ATP:glycerol 3-phosphotransferase (EC 2.7.1.30), encoded by Asuc_0169 or Asuc_1604.
- (R)-Lactate + N-Acetyl-D-glucosamine 6-phosphate <-> H2O + N-Acetylmuramic acid 6-phosphate in the cytosol. (R)-lactate hydro-lyase (adding N-acetyl-D-glucosamine 6-phosphate (EC 4.2.1.126), encoded by Asuc_0257.
- Propanoate + ATP <-> Propanoyl phosphate + ADP in the cytosol. ATP:propanoate phosphotransferase (EC 2.7.2.1), encoded by Asuc_1661.
- NADPH + H+ + Hydroxypyruvate -> D-Glycerate + NADP+ in the cytosol. D-Glycerate:NADP+ 2-oxidoreductase (EC 1.1.1.81), encoded by Asuc_1168.
- NADH + H+ + Hydroxypyruvate -> D-Glycerate + NAD+ in the cytosol. D-Glycerate:NAD+ 2-oxidoreductase (EC 1.1.1.81, 1.1.1.29), encoded by Asuc_1432 or Asuc_1168.
- H2O + N-Acetyl-D-glucosamine 6-phosphate -> D-Glucosamine 6-phosphate + Acetate in the cytosol. N-Acetyl-D-glucosamine-6-phosphate amidohydrolase (EC 3.5.1.25), encoded by Asuc_1103.
- D-Mannonate -> 2-Dehydro-3-deoxy-D-gluconate + H2O in the cytosol. D-mannonate hydro-lyase (EC 4.2.1.8), encoded by Asuc_0370 or Asuc_0151.
- NAD+ + Glycerol <-> NADH + D-Glyceraldehyde + H+ in the cytosol. Glycerol:NAD+ oxidoreductase (EC 1.1.1.1), encoded by Asuc_1955.